AMP biosynthesis via de novo pathway in Clostridium botulinum (strain Hall / ATCC 3502 / NCTC 13319 / Type A)

Class: Purine metabolism

Sub-pathway: AMP from IMP
Step 1 of 2: Adenylosuccinate synthetase, gene purA (CBO3616), UniProt A5I7Y9, EC 6.3.4.4
  IMP + L-aspartate + GTP = N(6)-(1,2-dicarboxyethyl)-AMP + GDP + phosphate + 2 H(+) [RHEA:15753]
  Cofactors: Mg(2+)
  Location: Cytoplasm
  Evidence for the pathway: by sequence model
